A compound

## Properties
Formula: C39H66N7O17P3S
Exact mass: 1029.3449
Mol weight: 1029.97

## Reactions
Oleoyl-CoA + 2 Ferrocytochrome b5 + Oxygen + 2 H+ <=> this compound + 2 Ferricytochrome b5 + 2 H2O (R12167, EC 1.14.19.3)

## Pathways
Biosynthesis of unsaturated fatty acids (map01040)
Fatty acid metabolism (map01212)

## Classification
Lipids > FA  Fatty acyls > FA07 Fatty esters > FA0705 Fatty acyl CoAs

Name of this compound: (6Z,9Z)-Octadecadienoyl-CoA
KEGG compound C21935
Also called: 6Z,9Z-Octadecadienoyl-CoA

## Cross-references
PubChem: 376218968
LIPIDMAPS: LMFA07050060
